retrorsine
Danio rerio, Comparative Toxicogenomics Database, MeSH C003300

Retrorsine results in increased expression of mRNA:
- cxcl8a, fasn (PMID 37390955)

Retrorsine results in increased activity of protein:
- gpt (PMID 37390955)

Effects on cell and tissue processes:
- retrorsine results in increased lipid droplet formation, in Liver (PMID 37390955)
- retrorsine results in increased vacuole organization, in Hepatocytes (PMID 37390955)
